MNXR146587: retinol O-fatty-acyltransferase

Reaction: hexadecanoyl-CoA + retinol = all-trans-retinyl hexadecanoate + CoA
Mass and charge balanced.
Compounds:
- hexadecanoyl-CoA (MNXM1106160; chebi:57379), C37H62N7O17P3S, charge -4, SMILES CCCCCCCCCCCCCCCC(=O)SCCNC(=O)CCNC(=O)[C@H](O)C(C)(C)COP(=O)([O-])OP(=O)([O-])OC[C@H]1O[C@@H](N2C=NC3=C2N=CN=C3N)[C@H](O)[C@@H]1OP(=O)([O-])[O-]
- retinol (MNXM729111; chebi:50211), C20H30O, charge 0, SMILES CC(C=CC1=C(C)CCCC1(C)C)=CC=CC(C)=CCO
- all-trans-retinyl hexadecanoate (MNXM1137721; chebi:17616), C36H60O2, charge 0, SMILES CCCCCCCCCCCCCCCC(=O)OC/C=C(C)/C=C/C=C(C)/C=C/C1=C(C)CCCC1(C)C
- CoA (MNXM727276; chebi:57287), C21H32N7O16P3S, charge -4, SMILES CC(C)(COP(=O)([O-])OP(=O)([O-])OC[C@H]1O[C@@H](N2C=NC3=C2N=CN=C3N)[C@H](O)[C@@H]1OP(=O)([O-])[O-])[C@@H](O)C(=O)NCCC(=O)NCCS
EC numbers: 2.3.1.76 (retinol O-fatty-acyltransferase)

The same reaction in each source database:
- SABIO-RK 2314: Palmitoyl-CoA + Retinol = Coenzyme A + All-trans-Retinyl palmitate
